Organism: Bacillus cereus (strain ZK / E33L)

Sub-pathway: malonyl-CoA from acetyl-CoA
Step 1 of 1: Acetyl-coenzyme A carboxylase carboxyl transferase subunit alpha, gene accA (BCE33L4341), UniProt Q633J7, EC 2.1.3.15
  N(6)-carboxybiotinyl-L-lysyl-[protein] + acetyl-CoA = N(6)-biotinyl-L-lysyl-[protein] + malonyl-CoA [RHEA:54728]
  Location: Cytoplasm
  Evidence for the pathway: by sequence model
Step 1 of 1: Acetyl-coenzyme A carboxylase carboxyl transferase subunit beta, gene accD (BCE33L4342), UniProt Q633J6, EC 2.1.3.15
  N(6)-carboxybiotinyl-L-lysyl-[protein] + acetyl-CoA = N(6)-biotinyl-L-lysyl-[protein] + malonyl-CoA [RHEA:54728]
  Cofactors: Zn(2+)
  Location: Cytoplasm
  Evidence for the pathway: by sequence model

Pathway: malonyl-CoA biosynthesis (lipid metabolism) in Bacillus cereus (strain ZK / E33L).
